Relations of Homo sapiens MIR376A1 in Comparative Toxicogenomics Database, through Pathway Commons
Gene-to-gene relations here were derived automatically, often by joining two papers through a shared chemical. They need not mean that one gene acts on the other.

MIR376A1 controls expression of CASP3 [PMID 23373993].
MIR376A1 is affected by Arsenic Trioxide [PMID 23373993].